Methylglyoxal degradation in Aliivibrio fischeri (strain MJ11) (Vibrio fischeri)

Class: Secondary metabolite metabolism

Sub-pathway: (R)-lactate from methylglyoxal
Step 2 of 2: Hydroxyacylglutathione hydrolase, gene gloB (VFMJ11_2073), UniProt B5F9V3, EC 3.1.2.6
  an S-(2-hydroxyacyl)glutathione + H2O = a 2-hydroxy carboxylate + glutathione + H(+) [RHEA:21864]
  Cofactors: Zn(2+)
  Evidence for the pathway: by sequence model
